MNXR108694: [glycogen-synthase D] phosphohydrolase

Reaction: [Glycogen-synthase D] (MNXM18195) + H2O (WATER) = [Glycogen-synthase I] (MNXM18196) + phosphate (MNXM9)
Not balanced or not checked.
Compounds:
- [Glycogen-synthase D] (MNXM18195; keggC:C03185)
- H2O (WATER; mnx:WATER), H2O, charge 0, SMILES [H]O[H]
- [Glycogen-synthase I] (MNXM18196; keggC:C03186)
- phosphate (MNXM9; chebi:43474), HO4P, charge -2, SMILES [H]OP(=O)([O-])[O-]
EC numbers: 3.1.3.42 ([glycogen-synthase-D] phosphatase)

The same reaction in each source database:
- KEGG R04156 ([glycogen-synthase D] phosphohydrolase): [Glycogen-synthase D] + H2O <=> [Glycogen-synthase I] + Orthophosphate
- MetaCyc GLYCOGEN-SYNTHASE-D-PHOSPHATASE-RXN: [glycogen synthase D] + H2O => [glycogen synthase I] + phosphate
- ModelSEED rxn06606 ([Glycogen-synthase D] phosphohydrolase; R04156): H2O + [Glycogen-synthase D] = Phosphate + [Glycogen-synthase I]
- ModelSEED rxn19860 (uridine diphosphoglucose-glycogen glucosyltransferase phosphatase; GLYCOGEN-SYNTHASE-D-PHOSPHATASE-RXN.c; Mg2+ dependent glycogen synthase phosphatase; UDP-glycogen glucosyltransferase phosphatase; UDPglucose-glycogen glucosyltransferase phosphatase; [UDP-glucose:glycogen 4-alpha-D-glucosyltransferase-D] phosphohydrolase; [glycogen-synthase-D] phosphatase; glycogen glucosyltransferase phosphatase; glycogen synthase D phosphatase; glycogen synthase phosphatase; glycogen synthetase phosphatase; phosphatase type 2C): H2O + Glycogen-synthases-D = Phosphate + Glycogen-synthases-I
